Pathway figure: RAF1 kinase-independent regulation of cell cycle and mitosis check points
Paper: Hidden Targets in RAF Signalling Pathways to Block Oncogenic RAS Signalling. Aoife A. Nolan, et al. Genes (Basel). 2021 Apr;12(4):553. PMC8070103, F7

Caption: RAF1 kinase-independent regulation of cell cycle and mitosis check points. (A) RAF1 binds to PLK1 and Aurora A in the mitotic spindle and activates these kinases. (B) PAK1 promotes the interaction of RAF1 with CHK2 upon genotoxic effect, promotes DNA repair and prevents the activation of the DNA damage apoptotic pathway.
